# DBH
Organism: Homo sapiens

Complexes listed under this subunit:
DBH x2 [PDB; PDB:4zel]
Noradrenaline_byDBH_and_SLC6A2: DBH, SLC6A2 [CellChatDB, CellPhoneDB]